Organism: Rattus norvegicus
Specific function: Receptor for neuropeptide Y and peptide YY.
Domains: 7tm_1 (PF00001)

Associated metabolites
Neuropeptide Y

Pathways
Neuroactive ligand-receptor interaction (map04080)

Gene Ontology
Biological process: G-protein coupled receptor signaling pathway
Cellular component: plasma membrane; membrane; integral to membrane
Molecular function: peptide hormone binding; peptide binding; pancreatic polypeptide receptor activity; peptide YY receptor activity

References
PMID 8643460, PMID 8643536, PMID 9210181

Protein: Neuropeptide Y receptor type 4 (gene NPY4R, UniProt Q63447, HMDBP13631); also called NPY4-R, Pancreatic polypeptide receptor 1, PP1